VPS55-VPS68 sorting complex is in endosome
GO-CAM causal activity model. Organism: Saccharomyces cerevisiae S288C.

Other statements:
- CPX-1413 (active in endosome) [direct assay: PMID 18216282]

Gene products: CPX-1413